L-methionine biosynthesis via salvage pathway in Escherichia coli (strain K12 / MC4100 / BW2952)

Class: Amino-acid biosynthesis

Sub-pathway: S-methyl-5-thio-alpha-D-ribose 1-phosphate from S-methyl-5'-thioadenosine (hydrolase route)
Step 1 of 2: 5'-methylthioadenosine/S-adenosylhomocysteine nucleosidase, gene mtnN (BWG_0152), UniProt C4ZRQ2, EC 3.2.2.9
  S-adenosyl-L-homocysteine + H2O = S-(5-deoxy-D-ribos-5-yl)-L-homocysteine + adenine [RHEA:17805]
  S-methyl-5'-thioadenosine + H2O = 5-(methylsulfanyl)-D-ribose + adenine [RHEA:13617]
  5'-deoxyadenosine + H2O => 5-deoxy-D-ribose + adenine [RHEA:29859]
  Function: Catalyzes the irreversible cleavage of the glycosidic bond in both 5'-methylthioadenosine (MTA) and S-adenosylhomocysteine (SAH/AdoHcy) to adenine and the corresponding thioribose, 5'-methylthioribose and S-ribosylhomocysteine, respectively. Also cleaves 5'-deoxyadenosine, a toxic by-product of radical S-adenosylmethionine (SAM) enzymes, into 5-deoxyribose and adenine. Thus, is required for in vivo function of the radical SAM enzymes biotin synthase and lipoic acid synthase, that are inhibited by 5'-deoxyadenosine accumulation.
  Evidence for the pathway: by sequence model
